Pathway figure: Bindarit Reduces Bone Loss in Ovariectomized Mice by Inhibiting CCL2 and CCL7 Expression via the NF‐KB Signaling Pathway
Paper: Bindarit Reduces Bone Loss in Ovariectomized Mice by Inhibiting CCL2 and CCL7 Expression via the NF‐κB Signaling Pathway. Shi‐guo Yuan, et al. Orthop Surg. 2022 Jun;14(6):1203-1216. PMC9163972, F10
Text mining of the figure suggests these Homo sapiens genes: CCL7, CCL2, CCR2

Caption: Action mechanism of Bnd. Bnd inhibits the synthesis of CCL2 and CCL7 via the NFκB signaling pathway and therefore prevents monocytes from differentiating into osteoclasts. Bnd may be useful as a new therapeutic for the prevention of PMOP.
